Organism: Homo sapiens

Regulation collected from pathway and interaction resources:
- GNAS (Neuroendocrine secretory protein 55) activates [this gene product] [ACSN, CA1, HPRD, KEGG, KEGG-MEDICUS, Wang; PMID 21406690, 9228084, 1719547, 9395396, 9268375]
- GNAS (Protein ALEX) activates [this gene product] [ACSN, CA1, HPRD, KEGG, KEGG-MEDICUS, Wang; PMID 21406690, 9228084, 1719547, 9395396, 9268375]
- GNAS (Guanine nucleotide-binding protein G(s) subunit alpha isoforms short) activates [this gene product] [ACSN, CA1, HPRD, KEGG, KEGG-MEDICUS, Wang; PMID 21406690, 9228084, 1719547, 9395396, 9268375]
- GNAS (Guanine nucleotide-binding protein G(s) subunit alpha isoforms XLas) activates [this gene product] [ACSN, CA1, HPRD, KEGG, KEGG-MEDICUS, Wang; PMID 21406690, 9228084, 1719547, 9395396, 9268375]
- PRKCA (Protein kinase C alpha type) activates [this gene product] [CA1, Cui2007, Wang; PMID 7938004, 8383119, 8900209, 9268695, 9366262]
- GNB2 (Guanine nucleotide-binding protein G(I)/G(S)/G(T) subunit beta-2) activates [this gene product] [CA1; PMID 1312225, 1962211]
- GNAI3 (Guanine nucleotide-binding protein G(i) subunit alpha-3) inhibits [this gene product] [CA1, Cui2007, KEGG-MEDICUS, Wang; PMID 8327893]
- Signalling regulators without a cited paper, each activates [this gene product]: EDN1, EDNRA, GNAL, PRKCE [Wang]; PRELID3B [KEGG]
- Signalling regulators without a cited paper, each inhibits [this gene product]: GNAI1, GNAI2, GNAO1 [KEGG-MEDICUS, Wang]; GNAZ [Wang]
- hsa-miR-1224-5p targets the mRNA of [this gene product] [miRTarBase; PMID 35831436]

Intercellular roles and location: cell surface, cell surface enzyme, intracellular, plasma membrane, receptor, transmembrane
NetPath pathways: Thyroid-stimulating hormone (TSH)

Target: ADCY2
Identifier: Q08462
Protein name: Adenylate cyclase type 2